Histone-lysine N-methyltransferase SETD1B (gene SETD1B, UniProt Q9UPS6, HMDBP09034, locus 12q24.31); also called Lysine N-methyltransferase 2G, SET domain-containing protein 1B, hSET1B

Organism: Homo sapiens
EC: 2.1.1.364
Location: Nucleus speckle; Chromosome
General function: Involved in nucleotide binding
Specific function: Histone methyltransferase that specifically methylates 'Lys-4' of histone H3, when part of the SET1 histone methyltransferase (HMT) complex, but not if the neighboring 'Lys-9' residue is already methylated. H3 'Lys-4' methylation represents a specific tag for epigenetic transcriptional activation. The non-overalpping localization with SETD1A suggests that SETD1A and SETD1B make non-redundant contributions to the epigenetic control of chromatin structure and gene expression. Specifically tri-methylates 'Lys-4' of histone H3 in vitro.
Domains: SET (PF00856), RRM_1 (PF00076)

Reactions:
S-Adenosylmethionine + L-lysine-[histone] = S-Adenosylhomocysteine + N(6)-methyl-L-lysine-[histone] (experimental data)
Protein lysine + S-Adenosylmethionine = Protein N6-methyl-L-lysine + S-Adenosylhomocysteine (experimental data; R03875)
S-Adenosylmethionine + Protein N6-methyl-L-lysine = S-Adenosylhomocysteine + Protein N6,N6-dimethyl-L-lysine (experimental data; R04866)
S-Adenosylmethionine + Protein N6,N6-dimethyl-L-lysine = S-Adenosylhomocysteine + Protein N6,N6,N6-trimethyl-L-lysine (experimental data; R04867)

Pathways:
Lysine degradation (map00310)

Associated metabolites:
S-Adenosylmethionine; S-Adenosylhomocysteine

Gene Ontology:
Biological process: regulation of transcription, DNA-dependent; transcription, DNA-dependent; histone H3-K4 methylation
Cellular component: chromosome; nuclear speck; Set1C/COMPASS complex
Function: binding; nucleotide binding; nucleic acid binding
Molecular function: nucleotide binding; RNA binding; histone-lysine N-methyltransferase activity

References:
PMID 18669648, PMID 17081983, PMID 16541075, PMID 10470851, PMID 17355966